Relations of Homo sapiens ZNF687-AS1 in Comparative Toxicogenomics Database, through Pathway Commons

ZNF687-AS1 is affected by S-(1,2-dichlorovinyl)-L-cysteine [PMID 35811015]; lipopolysaccharide [PMID 35811015].